Jacob and Monod Model of the operon
Gene and genon concept: coding versus regulation. Klaus Scherrer, et al. Theory Biosci. 2007 Oct;126(2):65-113. PMC2242853, F2

The Jacob and Monod Model of the operon. In the bacterial operon, several coding sequences (cistrons) are coupled together to secure a metabolic pathway as, e.g., in case of the lac operon. When activated, such an operon is transcribed as a unit and, prior to termination of transcription, a polyribosome is formed on the mRNA, and the products, the enzymes Z and Y as well as an acetylase are made. DNA, mRNA and the translation machinery form, hence, a tightly linked physical complex; therefore (as in a timepiece), arrest at any level stops the entire machinery. In the repressed state, in the upstream operator/promoter sequence where the RNA polymerase attaches and transcription has to start, the repressor may attach on the basis of a sequence-specific protein–DNA interaction, prohibiting transcription. The repressor is the product of a distant gene coding for a polypeptide. Once attached to the DNA, the repressor may become the target of an inducer, in the case cited a small Mr chemical compound reducing the affinity constant of the DNA-repressor interaction. Regulation operates thus primarily at transcriptional level, controlling types and amounts of polypeptides formed; in this case it acts in a negative manner via the repressor, but positive regulation via peptides acting as inducers exists as well. Note that the operon arrangement implies already an expression program including the operator in the sense of the genon concept

Possible Homo sapiens genes, matched automatically to the figure's text: ADCY2, ADCY7, ADCY5, ADCY6, ADCY10, ADCY4, ADCY9, ADCY8, ADCY3, ADCY1
